Relations of Homo sapiens DHFR2 in Comparative Toxicogenomics Database, through Pathway Commons
Pathway Commons computed the links between genes from records about chemicals. Many just mean that two genes share a chemical or a treatment in the cited papers.

DHFR2 has its expression controlled by INS [PMID 28628672].
DHFR2 is affected by 3-isobutyl-1-methyl-7H-xanthine [PMID 28628672]; CGP 52608 [PMID 28238834]; Licochalcone B [PMID 33647349]; N(alpha)-methyl-L-tryptophan [PMID 31054353]; acrylamide [PMID 32763439]; aristolochic acid A [PMID 33212167]; bisphenol F [PMID 28628672]; cisplatin [PMID 27392435]; copper(II) sulfate [PMID 19549813]; cyclosporin A [PMID 20106945, 21632981, 27989131]; dexamethasone [PMID 28628672]; genistein [PMID 18847459]; gold molecular entity [PMID 34973136]; indometacin [PMID 28628672]; irinotecan [PMID 18927307]; iron dichloride [PMID 35984750]; quercetin [PMID 21632981]; quinolin-8-ol [PMID 21632981]; sunitinib [PMID 31533062]; trichostatin A [PMID 24935251]; urethane [PMID 28818685]; valproic acid [PMID 24935251, 25979313]; vorinostat [PMID 27188386].
DHFR2 is in a complex with RORA.